fipexide
Homo sapiens, Comparative Toxicogenomics Database, MeSH C038628

Fipexide results in decreased activity of protein:
- ABCB11, ABCB4 (PMID 28437613)
- CYP1A1, CYP1B1 (PMID 33814510)

Fipexide results in increased activity of protein:
- CASP3, CASP7 (PMID 22700542)

Interactions in context:
- Palmitic Acid promotes the reaction [fipexide results in increased activity of CASP3 protein] (PMID 22700542)
- Palmitic Acid promotes the reaction [fipexide results in increased activity of CASP7 protein] (PMID 22700542)
